Organism: Homo sapiens
Modification: phosphorylation

Substrates and sites (the sources may list a subunit or partner of the modifying enzyme):
- AR: Ser516 [SIGNOR; PMID 21157430]
- E2F1: Ser403 [HPRD, KEA, PhosphoSite, SIGNOR, Sparser, phosphoELM; PMID 10428966, 17050006]
- ESR1: Ser118 [SIGNOR; PMID 10949034]
- NR5A1: Ser203 [SIGNOR; PMID 17901130]
- POLR2A: Ser1619 [SIGNOR; PMID 14662762, 24746699]; Ser1626 [SIGNOR; PMID 14662762, 24746699]; Ser1647 [SIGNOR; PMID 14662762, 24746699]; Ser1654 [SIGNOR; PMID 14662762, 24746699]; Ser1668 [SIGNOR; PMID 14662762, 24746699]; Ser1675 [SIGNOR; PMID 14662762, 24746699]; Ser1696 [SIGNOR; PMID 14662762, 24746699]; Ser1717 [SIGNOR; PMID 14662762, 24746699]; Ser1724 [SIGNOR; PMID 14662762, 24746699]; Ser1738 [SIGNOR; PMID 14662762, 24746699]; Ser1766 [SIGNOR; PMID 14662762, 24746699]; Ser1787 [SIGNOR; PMID 14662762, 24746699]; Ser1864 [SIGNOR; PMID 14662762, 24746699]; Ser1871 [SIGNOR; PMID 14662762, 24746699]; Ser1882 [SIGNOR; PMID 14662762, 24746699]; Ser1892 [SIGNOR; PMID 14662762, 24746699]; Ser1899 [SIGNOR; PMID 14662762, 24746699]; Ser1913 [SIGNOR; PMID 14662762, 24746699]; Ser1920 [SIGNOR; PMID 14662762, 24746699]; Ser1927 [SIGNOR; PMID 14662762, 24746699]; Ser1934 [SIGNOR; PMID 14662762, 24746699]; Ser1944 [SIGNOR; PMID 14662762, 24746699]; Ser1951 [SIGNOR; PMID 14662762, 24746699]
- RARA: Ser77 [RLIMS-P, SIGNOR; PMID 11955452, 16275922, 9230306]

Enzyme: ERCC2
Protein name: General transcription and DNA repair factor IIH helicase subunit XPD